Regulator: CDKN2B
Type: protein
Organism: Homo sapiens
Identifier: P42772
Protein name: Cyclin-dependent kinase 4 inhibitor B

Targets:
1. CDKN2B down-regulates Proliferation (phenotype) (indirect). PMID 14681685
2. CDKN2B down-regulates CDK4 by binding. PMID 9042862